Glycerol degradation via glycerol kinase pathway in Trichodesmium erythraeum (strain IMS101)

Class: Polyol metabolism

Sub-pathway: sn-glycerol 3-phosphate from glycerol
Step 1 of 1: Glycerol kinase, gene glpK (Tery_3810), UniProt Q10Y19, EC 2.7.1.30
  glycerol + ATP = sn-glycerol 3-phosphate + ADP + H(+) [RHEA:21644]
  Regulation: Inhibited by fructose 1,6-bisphosphate (FBP).
  Function: Key enzyme in the regulation of glycerol uptake and metabolism. Catalyzes the phosphorylation of glycerol to yield sn-glycerol 3-phosphate.
  Evidence for the pathway: by sequence model
